Reaction catalysed:
- an N-acylsphing-4-enine + UDP-alpha-D-galactose = a beta-D-galactosyl-(1<->1')-N-acylsphing-4-enine + UDP + H(+)
Rhea reactions: a N-(2-hydroxyacyl)sphing-4-enine + UDP-alpha-D-galactose = a 1-(beta-D-galactosyl)-2-(2-hydroxyacyl)sphing-4-enine + UDP + H(+) (RHEA:10856); an N-acylsphing-4-enine + UDP-alpha-D-galactose = a beta-D-galactosyl-(1<->1')-N-acylsphing-4-enine + UDP + H(+) (RHEA:13093)
Pathways recorded on its proteins:
- Sphingolipid metabolism; galactosylceramide biosynthesis (3)

Swiss-Prot proteins (3 in 3 organisms):
- Homo sapiens (Human): UGT8 (Q16880)
- Mus musculus (Mouse): Ugt8 (Q64676)
- Rattus norvegicus (Rat): Ugt8 (Q09426)

This is EC 2.4.1.47, N-acylsphingosine galactosyltransferase.
Other names: 2-hydroxyacylsphingosine 1-beta-galactosyltransferase
Class: Transferases (EC 2.-.-.-) > Glycosyltransferases (EC 2.4.-.-) > Hexosyltransferases (EC 2.4.1.-)
Comments:
- This membrane-bound, endoplasmic reticulum-located enzyme catalyzes the last step in the synthesis of galactocerebrosides, which are abundant sphingolipids of the myelin membrane of the central nervous system and peripheral nervous system.
- It has a strong preference for ceramides that contain hydroxylated fatty acids.
- Formerly EC 2.4.1.45.
